A compound

Properties:
  Formula: C6H10O6
  Exact mass: 178.0477
  Mol weight: 178.14

Reactions:
  3-Ketosucrose + H2O <=> this compound + D-Fructose (R13128, EC 3.2.1.218)

The compound described above: 3-Dehydro-D-glucopyranose
KEGG compound C22635
Also called: 3-Dehydro-D-glucose

Cross-references:
  PubChem: 497619994
